Adenosine A2a Receptor Regulates Autophagy Flux and Apoptosis to Alleviate Ischemia-Reperfusion Injury via the cAMP/PKA Signaling Pathway
Adenosine A2a Receptor Regulates Autophagy Flux and Apoptosis to Alleviate Ischemia-Reperfusion Injury via the cAMP/PKA Signaling Pathway. Yun Xia, et al. Front Cardiovasc Med. 2022;9:755619. PMC9099415, F8

A2aR regulates autophagy and apoptosis to alleviate myocardial ischemia-reperfusion injury via cAMP-PKA. OGDR or IR damage induces intracellular accumulation of autophagosomes, which exacerbates cell death. In contrast, A2aR activation inhibits the generation of autophagosomes and promotes its cleaning process, allowing cells to survive.

Possible Mus musculus genes, matched automatically to the figure's text: Lamp2, ac, gs, Gs
